# ppiC

Organism: Escherichia coli K-12 MG1655
Source: RegulonDB 14.5
Location: 3959532-3959813, reverse strand
Promoter sequences: the transcription start is the capital letter

Genes in order:
1. ppiC (b3775): peptidyl-prolyl cis-trans isomerase C

Transcription units:
- ppiC, from promoter ppiCp, start -28 from ppiC, sequence accagccactccctgactgacaattacgttagcatctgcggatcatgctaaaatcgccgcCtgacaattattcactcaagg. Weak evidence.
